MNXR196777: apiforol oxygenase

Reaction: Apigeninidin + CO2 + succinate + 2 H2O = 2-oxoglutarate + H(+) + O2 + apiforol
Mass and charge balanced.
Compounds:
- Apigeninidin (MNXM1368492; chebi:2772), C15H11O4, charge 1, SMILES OC1=CC=C(C2=CC=C3C(O)=CC(O)=CC3=[O+]2)C=C1
- CO2 (MNXM13; chebi:16526), CO2, charge 0, SMILES O=C=O
- succinate (MNXM25; chebi:30031), C4H4O4, charge -2, SMILES O=C([O-])CCC(=O)[O-]
- H2O (WATER; mnx:WATER), H2O, charge 0, SMILES [H]O[H]
- 2-oxoglutarate (MNXM1368744; chebi:16810), C5H4O5, charge -2, SMILES O=C([O-])CCC(=O)C(=O)[O-]
- H(+) (MNXM1; mnx:PROTON), H, charge 1, SMILES [H+]
- O2 (MNXM735438; chebi:15379), O2, charge 0, SMILES O=O
- apiforol (MNXM739560; chebi:74812), C15H14O5, charge 0, SMILES OC1=CC=C([C@@H]2CC(O)C3=C(C=C(O)C=C3O)O2)C=C1
EC numbers: 1.14.20

The same reaction in each source database:
- MetaCyc RXN-14426 (apiforol oxygenase): apiforol + 2-oxoglutarate + dioxygen => apigeninidin + succinate + CO2 + 2 H2O
